hif1ab (ZFIN:ZDB-GENE-040426-706)
GO-CAM causal activity model. Organism: Danio rerio.

Annotated activities:
- hif1ab has chromatin binding [direct assay: PMID 23421720]
- hif1ab acts causally upstream of or within negative regulation of DNA-templated transcription [mutant phenotype: PMID 26681691]
- hif1ab acts causally upstream of or within response to glucose [mutant phenotype: PMID 23341543]
- hif1ab acts causally upstream of or within response to hypoxia [expression pattern: PMID 21343420]
- hif1ab acts causally upstream of or within regulation of DNA-templated transcription [direct assay: PMID 24613356]
- hif1ab acts causally upstream of or within motor neuron axon guidance [mutant phenotype: PMID 26681691]
- hif1ab acts causally upstream of or within macrophage migration [genetic interaction: PMID 28524872]
- hif1ab acts causally upstream of or within neuron apoptotic process [genetic interaction: PMID 19123687]
- hif1ab acts causally upstream of or within regulation of angiogenesis [genetic interaction: PMID 28524872]
- hif1ab acts causally upstream of or within neural crest cell migration [mutant phenotype: PMID 23712262]
- hif1ab acts causally upstream of or within hematopoietic stem cell differentiation [mutant phenotype: PMID 27751871]
- hif1ab has transcription cis-regulatory region binding [direct assay: PMID 27222589]